lincomycin A biosynthesis (MetaCyc pathway; reactions matched in BKMS-react)

1. L-tyrosine + H2O2 = L-dopa + H2O
   enzyme: no enzyme assigned; catechol oxidase (EC 1.10.3.1); L-tyrosine peroxygenase (EC 1.11.2.6); tyrosinase (EC 1.14.18.1) [Homo sapiens TYR; Mus musculus Tyr]
   note: natural substrates
   ids: KEGG R00031,R00731; MetaCyc RXN-21208,RXN-5861; SABIO-RK 1094,622; BRENDA BR50166,BR53064
2. N-demethyllincomycin-S-cysteine conjugate + S-adenosyl-L-methionine = lincomycin-S-cysteine conjugate + S-adenosyl-L-homocysteine + H+
   enzyme:  (EC 2.1.1)
   note: natural substrates
   ids: MetaCyc RXN-12852
3. S-adenosyl-L-methionine + (2S)-4-ethenyl-2,3-dihydro-1H-pyrrole-2-carboxylate = S-adenosyl-L-homocysteine + (2S)-4-(prop-1-en-1-yl)-2,3-dihydro-1H-pyrrole-2-carboxylate + H+
   enzyme:  (EC 2.1.1)
   note: natural substrates
   ids: MetaCyc RXN-21205
4. S-adenosyl-L-methionine + S-demethyllincomycin = S-adenosyl-L-homocysteine + lincomycin A + H+
   enzyme:  (EC 2.1.1)
   note: natural substrates
   ids: MetaCyc RXN-21216
5. 2,3-seco-dopa = 4-[(1E)-3-carboxy-3-oxoprop-1-en-1-yl]-2,3-dihydro-1H-pyrrole-2-carboxylate + H2O
   enzyme: no enzyme assigned
   note: natural substrates
   ids: MetaCyc RXN-12854
6. (2S)-4-propyl-2,3-dihydro-1H-pyrrole-2-carboxylate + reduced factor 420 + H+ = 4-propyl-L-proline + oxidized factor 420
   enzyme: no enzyme assigned
   note: The exact path between these two intermediates of lincomycin biosynthesis is not yet known.; natural substrates, generic, protein
   ids: MetaCyc RXN-12860
7. (2S)-4-propylidene-2,3-dihydropyrrole-2-carboxylate + reduced factor 420 = (2S)-4-propyl-2,3-dihydro-1H-pyrrole-2-carboxylate + oxidized factor 420
   enzyme: no enzyme assigned
   note: natural substrates, generic, protein
   ids: MetaCyc RXN-21207
8. keto-D-fructose 6-phosphate = beta-D-fructofuranose 6-phosphate
   enzyme: no enzyme assigned
   note: natural substrates
   ids: MetaCyc RXN-14812
9. keto-D-fructose 6-phosphate + D-ribose 5-phosphate = D-glycero-D-altro-octulose 8-phosphate + D-glyceraldehyde 3-phosphate
   enzyme:  (EC 2.2.1)
   note: natural substrates
   ids: MetaCyc RXN-15790
10. D-sedoheptulose 7-phosphate + D-ribose 5-phosphate = D-glycero-D-altro-octulose 8-phosphate + D-erythrose 4-phosphate
   enzyme:  (EC 2.2.1)
   note: The |FRAME: ERYTHROSE-4P| product is shown in analogy with reaction |FRAME: TRANSALDOL-RXN| that also utilizes |FRAME: D-SEDOHEPTULOSE-7-P| as a 3-carbon donor.; natural substrates
   ids: MetaCyc RXN-15789
11. ergothioneyl-N-demethyllincomycin + mycothiol = ergothioneine + 1-(mycothiol-S-yl)-N-demethyllincomycin
   enzyme: no enzyme assigned
   note: natural substrates
   ids: MetaCyc RXN-21213
12. L-dopa + O2 = 5-(L-alanin-3-yl)-2-hydroxy-cis,cis-muconate 6-semialdehyde
   enzyme: stizolobinate synthase (EC 1.13.11.30)
   note: subsequently R04600 or R04601; natural substrates
   ids: KEGG R02076; MetaCyc STIZOLOBINATE-SYNTHASE-RXN; BRENDA BR37131
13. lincomycin-S-cysteine conjugate + H2O = S-demethyllincomycin + L-serine
   enzyme: no enzyme assigned
   note: natural substrates
   ids: MetaCyc RXN-21215
14. (2S)-4-(prop-1-en-1-yl)-2,3-dihydro-1H-pyrrole-2-carboxylate = (2S)-4-propylidene-2,3-dihydropyrrole-2-carboxylate + H+
   enzyme: no enzyme assigned
   note: natural substrates
   ids: MetaCyc RXN-21206
15. 4-[(1E)-3-carboxy-3-oxoprop-1-en-1-yl]-2,3-dihydro-1H-pyrrole-2-carboxylate + H2O = (2S)-4-ethenyl-2,3-dihydro-1H-pyrrole-2-carboxylate + oxalate + H+
   enzyme: no enzyme assigned
   note: The exact path between these two intermediates of lincomycin biosynthesis is not yet known.; natural substrates
   ids: MetaCyc RXN-12859
16. 4-propyl-L-proline + ATP + H+ = (4-propyl-L-prolyl)adenylate + diphosphate
   enzyme:  (EC 2.7.7)
   note: natural substrates
   ids: MetaCyc RXN-21209
17. D-glycero-D-altro-octulose 8-phosphate = aldehydo-octose 8-phosphate
   enzyme:  (EC 5.3.1)
   note: natural substrates
   ids: MetaCyc RXN-15791
18. GDP-D-alpha-D-lincosamide + ergothioneine = ergothioneyl-D-alpha-D-lincosamide + GDP + H+
   enzyme: no enzyme assigned
   note: natural substrates
   ids: MetaCyc RXN-21211
19. 1-(mycothiol-S-yl)-N-demethyllincomycin + H2O = N-demethyllincomycin mercapturate + 1-(2-amino-2-deoxy-alpha-D-glucopyranosyl)-1D-myo-inositol
   enzyme: mycothiol S-conjugate amidase (EC 3.5.1.115)
   note: natural substrates
   ids: MetaCyc RXN-21214
20. (4-propyl-L-prolyl)adenylate + holo-[4-propyl-L-proline-carrier protein] = (4-propyl-L-prolyl)-[4-propyl-L-proline-carrier protein] + AMP + H+
   enzyme: no enzyme assigned
   note: natural substrates, protein
   ids: MetaCyc RXN-21210
21. aldehydo-octose 8-phosphate = D-erythro-D-gluco-octose 8-phosphate
   enzyme: no enzyme assigned
   note: natural substrates
   ids: MetaCyc RXN-15792
22. (4-propyl-L-prolyl)-[4-propyl-L-proline-carrier protein] + ergothioneyl-D-alpha-D-lincosamide = ergothioneyl-N-demethyllincomycin + holo-[4-propyl-L-proline-carrier protein] + H+
   enzyme: no enzyme assigned
   note: natural substrates, protein
   ids: MetaCyc RXN-12851
23. N-demethyllincomycin mercapturate + H2O = N-demethyllincomycin-S-cysteine conjugate + acetate
   enzyme: no enzyme assigned
   note: natural substrates
   ids: MetaCyc RXN-21217
24. D-erythro-D-gluco-octose 8-phosphate + ATP = D-erythro-D-gluco-octose alpha-1,8-bisphosphate + ADP + H+
   enzyme:  (EC 2.7.1)
   note: natural substrates
   ids: MetaCyc RXN-15793
25. D-erythro-D-gluco-octose alpha-1,8-bisphosphate + H2O = D-erythro-alpha-D-gluco-octopyranose1-phosphate + phosphate
   enzyme:  (EC 3.1.3)
   note: natural substrates
   ids: MetaCyc RXN-15794
26. D-erythro-alpha-D-gluco-octopyranose1-phosphate + GTP + H+ = GDP-D-erythro-alpha-D-gluco-octose + diphosphate
   enzyme:  (EC 2.7.7)
   note: natural substrates
   ids: MetaCyc RXN-15795
27. GDP-D-erythro-alpha-D-gluco-octose = GDP-D-alpha-D-lincosamide
   enzyme: no enzyme assigned
   note: natural substrates
   ids: MetaCyc RXN-21212
Gene names in square brackets are Swiss-Prot proteins with that EC number.